Data on one enzyme class from the literature (BRENDA)
Reaction: 21S rRNA uridine2819 = 21S rRNA pseudouridine2819

Natural substrates and products:
- 21S rRNA uridine2819 -> 21S rRNA pseudouridine2819 (pseudouridine2819 in mitochondrial 21S rRNA is not essential for cell viability); Saccharomyces cerevisiae [Ansmant 2000]

Substrates and products:
- 21S rRNA uridine2819 -> 21S rRNA pseudouridine2819; Saccharomyces cerevisiae [Ansmant 2000]

Variants:
- D71A (inactive mutant enzyme); Saccharomyces cerevisiae [Ansmant 2000]

Cloning:
- the selective uridine-pseudouridine conversion at position 2819 in mitochondrial 21S rRNA is restored when the deleted yeast strain is transformed by a plasmid expressing the wild-type YLR165c ORF; Saccharomyces cerevisiae [Ansmant 2000]

Enzyme: EC 5.4.99.43: 21S rRNA pseudouridine2819 synthase.
Class: Isomerases > Intramolecular transferases > Transferring other groups
Synonyms: PUS5, Pus5p
Protein:
- PUS5 (Q06244); Saccharomyces cerevisiae [Ansmant 2000]
Names used:
- PUS5; Saccharomyces cerevisiae [Ansmant 2000]
- Pus5p; Saccharomyces cerevisiae [Ansmant 2000]

References:
[Ansmant 2000] Ansmant, I.; Massenet, S.; Grosjean, H.; Motorin, Y.; Branlant, C. Identification of the Saccharomyces cerevisiae RNA:pseudouridine synthase responsible for formation of psi2819 in 21S mitochondrial ribosomal RNA (2000), Nucleic Acids Res., 28, 1941-1946.